SynGO synapse annotation of Abi1
Organism: Rattus norvegicus
Type: Gene Ontology causal activity model
Rationale: Fig. 2A Immuno EM detects the protein in dendrites and at PSDs. Fig. 2C supports the EM findings by subcellular fractionations or rat adult brain: the protein is strongly enriched in the PSD fraction. Fig. 2B Further confirms Abi-1 presence at synapses in immunofluorescence on hippocampal rats primary culture at DIV21. Abi-1 colocalizes with markers for excitatory synapses (ProSAP2/Shank3).. Experimental description: Fig.2A rat brain Fig.2B rat hippocampal primary neurons Fig.2C rat brain / rat hippocampal primary neurons

Annotated activities:
1. activity of Abi1 [cell fractionation, cell-based assay, electron microscopy, immunodetection assay, qualitative western immunoblotting, wide-field fluorescence microscopy: PMID 17304222]
   occurs in: postsynaptic density (part of glutamatergic synapse (part of hippocampal formation)) [PMID 17304222]

Gene products: Abi1